Relations of Homo sapiens MAPK8 in NCI Pathway Interaction Database, through Pathway Commons
Pathway Commons derived these pairs by rule from the database's reactions. Any PMIDs belong to those reactions, and may not test the pair.

MAPK8 has its phosphorylation controlled by RALA [PMID 8878481, 9362518, 10318845, 10748139, 11279271, 11389443 and 19 more]; RALB [PMID 8878481, 9362518, 10318845, 10748139, 11279271, 11389443 and 19 more].